dcp2 (ZFIN:ZDB-GENE-040426-851)
GO-CAM causal activity model. Organism: Danio rerio.

Annotated activities:
- dcp2 acts causally upstream of or within mRNA catabolic process [mutant phenotype: PMID 28557307]